Pathway figure: Corp Regulates P53 in Drosophila melanogaster via a Negative Feedback Loop
Paper: Corp Regulates P53 in Drosophila melanogaster via a Negative Feedback Loop. Riddhita Chakraborty, et al. PLoS Genet. 2015 Jul;11(7):e1005400. PMC4521751, F7
Automatic matches of the figure's words to Drosophila melanogaster gene names (unchecked): p53, hid, Corp

Caption: A DNA double-strand break activates the DNA damage response leading to activation of P53. In Drosophila, transcription of the well-known pro-apoptotic genes hid and reaper is activated in one pathway downstream from P53, while transcription of the anti-apoptotic gene corp is activated in a second downstream pathway that constitutes a negative feedback loop on P53. These competing pathways are analogous to those found in vertebrates, where P53 promotes apoptosis by inducing a variety of pro-apoptotic genes in one pathway and the P53 negative regulator Mdm2 in a competing branch. Altering the activity of these competing pathways alters the life or death outcome initiated by the DNA damage signal.
